Dab2ip (MGI:MGI:1916851)
Organism: Mus musculus
Type: Gene Ontology causal activity model

Annotated activities:
- Dab2ip has protein binding; input Dab1 [physical interaction: PMID 12877983]